2-deoxy-D-ribose 1-phosphate degradation in Escherichia coli O1:K1 / APEC

Class: Carbohydrate degradation

Sub-pathway: D-glyceraldehyde 3-phosphate and acetaldehyde from 2-deoxy-alpha-D-ribose 1-phosphate
Step 1 of 2: Phosphopentomutase, gene deoB (Ecok1_44460), UniProt A1AJV0, EC 5.4.2.7
  2-deoxy-alpha-D-ribose 1-phosphate = 2-deoxy-D-ribose 5-phosphate [RHEA:27658]
  alpha-D-ribose 1-phosphate = D-ribose 5-phosphate [RHEA:18793]
  Cofactors: Mn(2+)
  Location: Cytoplasm
  Evidence for the pathway: by sequence model
Step 2 of 2: Deoxyribose-phosphate aldolase, gene deoC (Ecok1_44440), UniProt A1AJU8, EC 4.1.2.4
  2-deoxy-D-ribose 5-phosphate = D-glyceraldehyde 3-phosphate + acetaldehyde [RHEA:12821]
  Location: Cytoplasm
  Evidence for the pathway: by sequence model
